Pathway: XMP biosynthesis via salvage pathway
Organism: Enterococcus faecalis (strain ATCC 700802 / V583)

Class: Purine metabolism

Sub-pathway: XMP from xanthine
Step 1 of 1: Xanthine phosphoribosyltransferase, gene xpt (EF_2365), UniProt Q831Y0, EC 2.4.2.22
  XMP + diphosphate = xanthine + 5-phospho-alpha-D-ribose 1-diphosphate [RHEA:10800]
  Location: Cytoplasm
